[2Fe-2S] iron-sulfur cluster biosynthesis (MetaCyc pathway; reactions matched in BKMS-react)

1. L-cysteine + [cysteine desulfurase]-S-sulfanyl-[disordered-form scaffold protein] complex = L-alanine + S-sulfanyl-[cysteine desulfurase]-S-sulfanyl-[disordered-form scaffold protein] complex
   enzyme: cysteine desulfurase (EC 2.8.1.7) [Homo sapiens NFS1; Mus musculus Nfs1; Saccharomyces cerevisiae S288C NFS1; Escherichia coli K-12 csdA, iscS, sufS; Arabidopsis thaliana NFS2, NIFS1; Bacillus subtilis subsp. subtilis str. 168 iscS1, iscS2, nifS, sufS]
   note: natural substrates, protein
   ids: MetaCyc RXN-14385
2. L-cysteine + [L-cysteine desulfurase] = L-alanine + S-sulfanyl-[L-cysteine desulfurase]
   enzyme: cysteine desulfurase (EC 2.8.1.7) [Homo sapiens NFS1; Mus musculus Nfs1; Saccharomyces cerevisiae S288C NFS1; Escherichia coli K-12 csdA, iscS, sufS; Arabidopsis thaliana NFS2, NIFS1; Bacillus subtilis subsp. subtilis str. 168 iscS1, iscS2, nifS, sufS]
   note: natural substrates, protein
   ids: MetaCyc RXN-15881
3. [cysteine desulfurase]-(S-sulfanyl)2-[disordered-form scaffold protein] complex + Fe3+ = [cysteine desulfurase]-[scaffold protein-(2Fe-2S)] complex
   enzyme: no enzyme assigned
   note: natural substrates, protein
   ids: MetaCyc RXN-14387
4. [chaperone-ATP]-[co-chaperone]-[scaffold protein-(2Fe-2S)] complex + apo-iron-sulfur protein = [chaperone-ADP]-[disordered-form scaffold protein] complex + [Fe-S cluster biosynthesis co-chaperone] + [2Fe-2S] cluster protein + phosphate
   enzyme: no enzyme assigned
   note: natural substrates, protein
   ids: MetaCyc RXN-14390
5. S-sulfanyl-[cysteine desulfurase]-S-sulfanyl-[disordered-form scaffold protein] complex = [cysteine desulfurase]-(S-sulfanyl)2-[disordered-form scaffold protein] complex
   enzyme:  (EC 2.8.1)
   note: natural substrates, protein
   ids: MetaCyc RXN-14386
6. S-sulfanyl-[L-cysteine desulfurase] + [disordered-form [Fe-S] cluster scaffold protein] = S-sulfanyl-[cysteine desulfurase]-[disordered-form scaffold protein] complex
   enzyme: no enzyme assigned
   note: natural substrates, protein
   ids: MetaCyc RXN-14381
7. [cysteine desulfurase]-[scaffold protein-(2Fe-2S)] complex + [Fe-S cluster biosynthesis co-chaperone] = [co-chaperone]-[scaffold protein-(2Fe-2S)] complex + [L-cysteine desulfurase]
   enzyme: no enzyme assigned
   note: natural substrates, protein
   ids: MetaCyc RXN-14388
8. [chaperone-ADP]-[disordered-form scaffold protein] complex + ATP = [Fe-S cluster biosynthesis chaperone]-ATP + [disordered-form [Fe-S] cluster scaffold protein] + ADP
   enzyme:  (EC 3.6.4)
   note: natural substrates, protein
   ids: MetaCyc RXN-14391
9. S-sulfanyl-[cysteine desulfurase]-[disordered-form scaffold protein] complex = [cysteine desulfurase]-S-sulfanyl-[disordered-form scaffold protein] complex
   enzyme:  (EC 2.8.1)
   note: natural substrates, protein
   ids: MetaCyc RXN-14384
10. [co-chaperone]-[scaffold protein-(2Fe-2S)] complex + [Fe-S cluster biosynthesis chaperone]-ATP = [chaperone-ATP]-[co-chaperone]-[scaffold protein-(2Fe-2S)] complex
   enzyme: no enzyme assigned
   note: natural substrates, protein
   ids: MetaCyc RXN-14389
Gene names in square brackets are Swiss-Prot proteins with that EC number.